ERBB2 (erb-b2 receptor tyrosine kinase 2)
Homo sapiens, iPTMnet

Substrates (phosphorylation sites) (6):
- DOCK7 (dedicator of cytokinesis 7): Y1257 (SIGNOR); PMID 18426980
- CTNNB1 (catenin beta 1): Y654 (neXtProt); PMID 14517306
- EGFR (epidermal growth factor receptor): Y1069 (HPRD); PMID 10635327, 16799092, 17016520, 17389395, 18669648, 18691976, 9363897
- CDK1 (cyclin dependent kinase 1): Y15 (neXtProt); Y15 (SIGNOR); PMID 12049736
- LDHA (lactate dehydrogenase A): Y10 (RLIMS-P); PMID 28218905
- ERBB2 (erb-b2 receptor tyrosine kinase 2): Y1023 (HPRD); Y1139 (HPRD); Y1221 (HPRD); Y1222 (HPRD); Y1248 (HPRD); Y1109 (HPRD); Y1191 (HPRD); Y1192 (HPRD); Y1218 (HPRD); Y993 (HPRD); Y1023 (neXtProt); Y1139 (neXtProt); Y1222 (neXtProt); Y1248 (neXtProt); Y1248 (RLIMS-P); Y1023 (SIGNOR); Y1112 (SIGNOR); Y1196 (SIGNOR); Y1221 (SIGNOR); Y1222 (SIGNOR); Y1248 (SIGNOR); Y1248 (UniProt); PMID 11500516, 16729043, 1706616, 10372802, 12354693, 17389395, 17426253, 7624146, 15156151, 17081983
